MNXR150730: reaction in the MetaNetX namespace

Reaction: (+)-artemisinate + an oxidized flavin + H2O = a reduced flavin + O2 + (+)-artemisinic aldehyde
Not balanced or not checked.
Compounds:
- (+)-artemisinate (MNXM13415; chebi:64782), C15H21O2, charge -1, SMILES C=C(C(=O)[O-])[C@@H]1CC[C@@H](C)[C@@H]2CCC(C)=C[C@@H]21
- an oxidized flavin (MNXM729100; chebi:60531), C12H8N4O2*, charge -1, SMILES [*]N1C2=CC(C)=C(C)C=C2N=C2C(=O)[N-]C(=O)N=C21
- H2O (WATER; mnx:WATER), H2O, charge 0, SMILES [H]O[H]
- a reduced flavin (MNXM728238; chebi:62787), C12H11N4O2*, charge 0, SMILES [*]N1C2=CC(C)=C(C)C=C2NC2=C1NC(=O)NC2=O
- O2 (MNXM735438; chebi:15379), O2, charge 0, SMILES O=O
- (+)-artemisinic aldehyde (MNXM8320; chebi:64688), C15H22O, charge 0, SMILES C=C(C=O)[C@@H]1CC[C@@H](C)[C@@H]2CCC(C)=C[C@@H]21

The same reaction in each source database:
- MetaCyc RXN-12314: artemisinic aldehyde + a reduced [NADPH-hemoprotein reductase] + dioxygen => artemisinate + an oxidized [NADPH-hemoprotein reductase] + H2O + H+
